# Tazanolast (JAN/INN)
KEGG drug D01669
Also called: Tazanol (TN)

Properties:
* Formula: C13H15N5O3
* Exact mass: 289.1175
* Mol weight: 289.29

Efficacy:
* Antiallergic

Class:
* Anti-allergic agent
* DG01805  Mediator release inhibitor

Classification:
* Drug groups > Anti-allergic agent > DG01805  Mediator release inhibitor

Comment:
* mediator release inhibitor

Cross-references:
* CAS: 82989-25-1
* PubChem: 7848732
* ChEBI: 32183
* LigandBox: D01669
* J-GLOBAL: J227.943F
